Pathway figure: Factor XII signaling pathways leading to angiogenesis
Paper: Factor XII – What's important but not commonly thought about. Alvin H. Schmaier, et al. Res Pract Thromb Haemost. 2019 Oct;3(4):599-606. PMC6781921, F2
Automatic matches of the figure's words to Homo sapiens gene names (unchecked): AKT2, EGFR, MAPK3, AKT3, PLAUR, KDR, AKT1

Caption: Factor XII signaling pathways leading to angiogenesis. Factor XII (FXII) binds to uPAR domain 2 (D2) to set up a signaling cascade resulting in endothelial cell growth, proliferation, and angiogenesis. High‐molecular‐weight kininogen blocks this pathway by blocking FXII binding to uPAR. uPAR interacts with β1 integrins and this pathway is blocked by mab 6S6. Through mechanisms not completely known, the integrin interacts with endothelial cell growth factor receptor (EGFR). EGFR kinase inhibitors AG1478 and PP3 block this pathway. VEGFR2 also blocks FXII signaling in part, in this pathway. This pathway leads to pERK1/2 and pAktS473 expression. The MEK inhibitor PD98059 and the PI3 kinase inhibitor LY294002 block these phosphoproteins, respectively. Finally, unimpeded this signaling pathway leads to cell proliferation and angiogenesis. Any of the inhibitors enumerated above will block this process. FXII, factor XII; uPAR, urokinase plasminogen activator receptor
